A lipid-related gene of Caenorhabditis elegans (LIPID MAPS Proteome Database).

EC Number: 2.4.1.155
Catalytic Activity: UDP-N-acetyl-D-glucosamine + 6-(2-(N-acetyl- beta-D-glucosaminyl)-alpha-D-mannosyl)-beta-D-mannosyl-R = UDP + 6-(2,6-bis(N-acetyl-beta-D-glucosaminyl)-alpha-D-mannosyl)-beta-D- mannosyl-R.
Function: Catalyzes the addition of N-acetylglucosamine (GlcNAc) in beta 1-6 linkage to the alpha-linked mannose of biantennary N- linked oligosaccharides. {ECO:0000269 PubMed:11937505}.
Pathway: Protein modification; protein glycosylation.
Similarity: Belongs to the glycosyltransferase 18 family. {ECO:0000305}.
Subcellular Location: Golgi apparatus membrane {ECO:0000250}; Single-pass type II membrane protein {ECO:0000250}.
Tissue Specificity: Expressed in a complex subset of neurons in larvae and in the spermathecal and pharyngeal-intestinal valves and certain vulval cells of adults. {ECO:0000269 PubMed:11937505}.
KEGG pathways: Metabolic pathways; N-Glycan biosynthesis
Reactome pathways: N-Glycan antennae elongation
GO function: alpha-1,6-mannosylglycoprotein 6-beta-N-acetylglucosaminyltransferase activity (IEA); calmodulin binding (IPI); metal ion binding (IEA); transferase activity, transferring hexosyl groups (IDA)
GO process: protein N-linked glycosylation (IDA)
GO component: Golgi stack (TAS); integral component of membrane (IEA); nucleus (IDA)
Domains: Glycosyltransferase family 18

The entry described above is gly-2, Protein GLY-2 (Caenorhabditis elegans).